# ACOT4, acyl-CoA thioesterase 4 (Homo sapiens)

Lipid-related gene in the LIPID MAPS Proteome Database (LMP001723). Gene ID 122970. UniProt Q8N9L9.

Synonyms: PTE-Ib; PTE1B; PTE2B
Alternate names: acyl-coenzyme A thioesterase 4; PTE-2b; peroxisomal acyl-CoA thioesterase 2B; peroxisomal long-chain acyl-CoA thioesterase Ib; peroxisomal acyl coenzyme A thioester hydrolase Ib
Map Location: 14q24.3
EC Number: 3.1.2.2
Biophysicochemical Properties: Kinetic parameters: KM=14 uM for succinyl-CoA ; KM=147 uM for glutaryl-CoA ; KM=3.4 uM for C14-acyl-CoA ; Vmax=581 nmol/min/mg enzyme toward succinyl-CoA ; Vmax=132 nmol/min/mg enzyme toward glutaryl-CoA ; Vmax=137 nmol/min/mg enzyme toward C14-acyl-CoA ;
Catalytic Activity: Palmitoyl-CoA + H(2)O = CoA + palmitate.
Function: Acyl-CoA thioesterases are a group of enzymes that catalyze the hydrolysis of acyl-CoAs to the free fatty acid and coenzyme A (CoASH), providing the potential to regulate intracellular levels of acyl-CoAs, free fatty acids and CoASH (By similarity). Succinyl-CoA thioesterase that also hydrolyzes long chain saturated and unsaturated monocarboxylic acyl-CoAs.
Similarity: Belongs to the C/M/P thioester hydrolase family.
Subcellular Location: Peroxisome .
Tissue Specificity: Strongest expression in liver and kidney and weaker expression in placenta, heart, and muscle.
KEGG pathways: Biosynthesis of unsaturated fatty acids; Fatty acid elongation
BioCyc pathways: oleate biosynthesis II (animals); stearate biosynthesis I (animals)
GO function: acyl-CoA hydrolase activity (IDA); carboxylic ester hydrolase activity (IEA); palmitoyl-CoA hydrolase activity (IEA); receptor binding (IPI); succinyl-CoA hydrolase activity (IDA)
GO process: acyl-CoA metabolic process (IDA); dicarboxylic acid catabolic process (IDA); dicarboxylic acid metabolic process (IDA); long-chain fatty acid metabolic process (IDA); saturated monocarboxylic acid metabolic process (IDA); short-chain fatty acid metabolic process (IDA); succinyl-CoA metabolic process (IDA); unsaturated monocarboxylic acid metabolic process (IDA); very long-chain fatty acid metabolic process (IDA)
GO component: peroxisome (IDA)
Domains: Acyl-CoA thioester hydrolase/bile acid-CoA amino acid N-acetyltransferase; Acyl-CoA thioesterase, long chain; Alpha/Beta hydrolase fold; BAAT/Acyl-CoA thioester hydrolase C-terminal